NAD(+) biosynthesis in Nicotiana tabacum (Common tobacco)

Class: Cofactor biosynthesis

Sub-pathway: iminoaspartate from L-aspartate (oxidase route)
Step 1 of 1: L-aspartate oxidase 2-a, chloroplastic, gene AO-2A, UniProt A0A1S3YEG8, EC 1.4.3.16
  L-aspartate + O2 = iminosuccinate + H2O2 [RHEA:25876]
  Cofactors: FAD
  Location: Plastid, chloroplast
  Evidence for the pathway: by similarity
Step 1 of 1: L-aspartate oxidase 2-b, chloroplastic, gene AO-2B, UniProt A0A1S4BJT3, EC 1.4.3.16
  L-aspartate + O2 = iminosuccinate + H2O2 [RHEA:25876]
  Cofactors: FAD
  Location: Plastid, chloroplast
  Evidence for the pathway: by similarity

Sub-pathway: quinolinate from iminoaspartate
Step 1 of 1: Quinolinate synthase, chloroplastic, gene QS, UniProt A0A1S4BZI5, EC 2.5.1.72
  iminosuccinate + dihydroxyacetone phosphate = quinolinate + phosphate + 2 H2O + H(+) [RHEA:25888]
  Cofactors: [4Fe-4S] cluster
  Location: Plastid, chloroplast
  Evidence for the pathway: by similarity
Step 1 of 1: Quinolinate synthase, chloroplastic, gene QS, UniProt A0A1S4CB73, EC 2.5.1.72
  iminosuccinate + dihydroxyacetone phosphate = quinolinate + phosphate + 2 H2O + H(+) [RHEA:25888]
  Cofactors: [4Fe-4S] cluster
  Location: Plastid, chloroplast
  Evidence for the pathway: by similarity

Sub-pathway: nicotinate D-ribonucleotide from quinolinate
Step 1 of 1: Quinolinate phosphoribosyltransferase [decarboxylating] 1a, gene QPT1a, UniProt A0A1S4D475, EC 2.4.2.19
  quinolinate + 5-phospho-alpha-D-ribose 1-diphosphate + 2 H(+) => nicotinate beta-D-ribonucleotide + CO2 + diphosphate [RHEA:12733] PMID:23953973, PMID:25582664
  Evidence for the pathway: curator inference (PMID:23953973, PMID:25582664)
Step 1 of 1: Quinolinate phosphoribosyltransferase [decarboxylating] 1b, gene QPT1b, UniProt A0A1S4DF18, EC 2.4.2.19
  quinolinate + 5-phospho-alpha-D-ribose 1-diphosphate + 2 H(+) => nicotinate beta-D-ribonucleotide + CO2 + diphosphate [RHEA:12733] PMID:23953973, PMID:25582664
  Function: Involved in the biosynthesis of pyridine alkaloid natural products, leading mainly to the production of anabasine, anatabine, nicotine and nornicotine, effective deterrents against herbivores with antiparasitic and pesticide properties (neurotoxins); nornicotine serves as the precursor in the synthesis of the carcinogen compound N'-nitrosonornicotine (NNN) (Probable) (PubMed:31276744). Involved in the catabolism of quinolinic acid (QA) (Probable).
  Evidence for the pathway: curator inference (PMID:23953973, PMID:25582664)
Step 1 of 1: Quinolinate phosphoribosyltransferase [decarboxylating] 2a, mitochondrial, gene QPT2a, UniProt A0A1S4DFD3, EC 2.4.2.19
  quinolinate + 5-phospho-alpha-D-ribose 1-diphosphate + 2 H(+) => nicotinate beta-D-ribonucleotide + CO2 + diphosphate [RHEA:12733] PMID:22525250, PMID:23953973, PMID:25582664
  Location: Mitochondrion
  Function: Involved in the biosynthesis of pyridine alkaloid natural products, leading mainly to the production of anabasine, anatabine, nicotine and nornicotine, effective deterrents against herbivores with antiparasitic and pesticide properties (neurotoxins); nornicotine serves as the precursor in the synthesis of the carcinogen compound N'-nitrosonornicotine (NNN) (Probable) (PubMed:31276744). Involved in the catabolism of quinolinic acid (QA) (Probable).
  Evidence for the pathway: curator inference (PMID:22525250, PMID:23953973, PMID:25582664)
Step 1 of 1: Quinolinate phosphoribosyltransferase [decarboxylating] 2b, mitochondrial, gene QPT2b, UniProt A0A1S4CL59, EC 2.4.2.19
  quinolinate + 5-phospho-alpha-D-ribose 1-diphosphate + 2 H(+) => nicotinate beta-D-ribonucleotide + CO2 + diphosphate [RHEA:12733] PMID:22525250, PMID:23953973, PMID:25582664
  Location: Mitochondrion
  Function: Involved in the biosynthesis of pyridine alkaloid natural products, leading mainly to the production of anabasine, anatabine, nicotine and nornicotine, effective deterrents against herbivores with antiparasitic and pesticide properties (neurotoxins); nornicotine serves as the precursor in the synthesis of the carcinogen compound N'-nitrosonornicotine (NNN) (Probable) (PubMed:31276744). Involved in the catabolism of quinolinic acid (QA) (Probable).
  Evidence for the pathway: curator inference (PMID:22525250, PMID:23953973, PMID:25582664)
